4 reactions in ModelSEED biochemistry, ordered through shared intermediates.

1. rxn02642 | (S)-Tetrahydrocolumbamine:oxigen oxidoreductase | 2 O2 + H+ + Isocorypalmine => 2 H2O2 + Columbamine | EC 1.3.3.8
2. rxn02641 | S-Adenosyl-L-methionine:columbamine O-methyltransferase | S-Adenosyl-L-methionine + Columbamine <=> S-Adenosyl-homocysteine + H+ + Palmatine | EC 2.1.1.118
3. rxn02857 | S-Adenosyl-L-methionine:5,8,13,13a-tetrahydrocolumbamine 2-O-methyltransferase | S-Adenosyl-L-methionine + Isocorypalmine <=> S-Adenosyl-homocysteine + H+ + Tetrahydropalmatine | EC 2.1.1.89
4. rxn13952 | tetrahydropalmatine:oxygen oxidoreductase | 2 O2 + H+ + Tetrahydropalmatine => 2 H2O2 + Palmatine | EC 1.3.3.8

Name of this MetaCyc pathway: palmatine biosynthesis
Classes: Isoquinoline and Benzylisoquinoline Alkaloid Biosynthesis; Alkaloid Biosynthesis; Nitrogen-Containing Secondary Compound Biosynthesis; Secondary Metabolite Biosynthesis